MNXR150536: long-chain fatty acid omega-monooxygenase

Reaction: (9Z)-octadecenoate + a reduced flavin + O2 = 18-hydroxy-(9Z)-octadecenoate + an oxidized flavin + H2O
Not balanced or not checked.
Compounds:
- (9Z)-octadecenoate (MNXM1364393; chebi:30823), C18H33O2, charge -1, SMILES CCCCCCCC/C=C\CCCCCCCC(=O)[O-]
- a reduced flavin (MNXM728238; chebi:62787), C12H11N4O2*, charge 0, SMILES [*]N1C2=CC(C)=C(C)C=C2NC2=C1NC(=O)NC2=O
- O2 (MNXM735438; chebi:15379), O2, charge 0, SMILES O=O
- 18-hydroxy-(9Z)-octadecenoate (MNXM5428; chebi:78424), C18H33O3, charge -1, SMILES O=C([O-])CCCCCCC/C=C\CCCCCCCCO
- an oxidized flavin (MNXM729100; chebi:60531), C12H8N4O2*, charge -1, SMILES [*]N1C2=CC(C)=C(C)C=C2N=C2C(=O)[N-]C(=O)N=C21
- H2O (WATER; mnx:WATER), H2O, charge 0, SMILES [H]O[H]
EC numbers: 1.14.14.80 (long-chain fatty acid omega-monooxygenase)

The same reaction in each source database:
- MetaCyc RXN-16400: oleate + dioxygen + a reduced [NADPH-hemoprotein reductase] => 18-hydroxyoleate + an oxidized [NADPH-hemoprotein reductase] + H2O
